SynGO synapse annotation of Ptk2
GO-CAM causal activity model. Organism: Rattus norvegicus.
Rationale: Fig.2: "Manganese increases the number and the intensity of pFAK+ spines." Fig.3: "Effects of integrin manipulations on spine morphology, pFAK staining intensity and percentage of stained spines." Fig.4: " - "We applied the RGD peptide for one hour in Purkinje cell culture and measured the length of dendritic spines and pFAK on both proximal and distal dendrites. Both the intensity of pFAK staining and the number of pFAK+ spines were decreased after RGD treatment (p = 0.02, n = 12 and p = 0.04, n = 12 cells) confirming the ability of this peptide to decrease integrin signalling (Fig 3A, 3E and 3F), ". Experimental description: - "E18 embryos were removed by cesarean-section from a terminally CO2-anesthetized pregnant Sprague-Dawley rat. "
Gene products: Ptk2

Annotated activities:
1. activity of Ptk2 [cell-based assay, confocal microscopy, immunodetection assay: PMID 27518800]
   occurs in: postsynapse (part of glutamatergic synapse (part of cerebellum)) [PMID 27518800]